A KEGG ortholog group

## Pathways
Thermogenesis (map04714)

## Diseases
Cytochrome c oxidase (COX) deficiency (H01368)

## Functional classification
KEGG Orthology (KO) > Brite Hierarchies > Protein families: genetic information processing > Mitochondrial biogenesis
Mitochondrial biogenesis > Mitochondrial quality control factors > Mitochondrial respiratory chain complex assembly factors > Complex-IV assembly factors

The ortholog described above: cytochrome c oxidase assembly protein subunit 20
KEGG ortholog K18184
Symbol: COX20

## Genes in model organisms
Homo sapiens (human): COX20
Mus musculus (house mouse): Cox20
Drosophila melanogaster (fruit fly): l(3)87Df
Saccharomyces cerevisiae (budding yeast): COX20
Rattus norvegicus (rat): Cox20
Danio rerio (zebrafish): cox20
Schizosaccharomyces pombe (fission yeast): cox20

## References
Hell K et al. Identification of Cox20p, a novel protein involved in the maturation and assembly of cytochrome oxidase subunit 2. J Biol Chem 275:4571-8 (2000) PMID:10671482
